# VAV1 (vav guanine nucleotide exchange factor 1)

Organism: Homo sapiens
Source: PhosphoSitePlus regulatory sites

Modified sites with a known effect (9):
- Y142 phosphorylation: SVGDEDIySGLSDQI | function: molecular association, regulation | process: cell motility, induced | protein binding: PLCG1 (induced); Lck (induced); PIK3R1 (induced) | note: neutrophil crawling behavior | PMID 17050525; 29058761
- Y160 phosphorylation: VEEDEDLyDCVENEE | function: molecular association, regulation; activity, inhibited | process: cell motility, induced; cytoskeletal reorganization; cell adhesion, altered | protein binding: ITGB3 (induced); PLCG1 (induced); Lck (induced); PIK3R1 (induced) | note: regulates Cdc42 activation. ; neutrophil crawling behavior | PMID 15699036; 17050525; 29058761
- Y174 phosphorylation: EAEGDEIyEDLMRSE | function: activity, induced; molecular association, regulation; intracellular localization; activity, inhibited | process: cell differentiation, altered; cytoskeletal reorganization; transcription, inhibited; cell growth, altered | protein binding: PLCG1 (induced); Lck (induced); PIK3R1 (induced) | note: extracellular matrix degradation, invadopodia formation through Cdc42 | PMID 10636924; 17050525; 24332539
- Y745 phosphorylation: LTELVEFyQQNSLKD | domain SH2 | process: cell differentiation, altered; cell motility, altered | PMID 20028078
- S748 phosphorylation: ISRPAVGsTKYFGTA | process: carcinogenesis, inhibited; signaling pathway regulation | PMID 30131370
- Y826 phosphorylation: GWWRGEIyGRVGWFP | domain SH3_1 | function: activity, induced; molecular association, regulation | process: carcinogenesis, altered; cell growth, altered | protein binding: CSK (induced); Abl (induced); SHC1 (induced); SH2D1A (induced) | PMID 20457609
- Y836 phosphorylation: VGWFPANyVEEDYSE | process: carcinogenesis, altered; cell growth, altered | PMID 20457609
- Y841 phosphorylation: ANYVEEDySEYC___ | function: activity, induced; molecular association, regulation | process: carcinogenesis, altered; cell growth, altered | protein binding: Src (induced); PLCG1 (induced); SH2-B-beta (induced); Brk (induced) | PMID 20457609
- Y844 phosphorylation: VEEDYSEyC______ | process: carcinogenesis, altered; cell growth, altered | PMID 20457609

Protein type: GEF; GEF, Rac/Rho; Motility/polarity/chemotaxis; Oncoprotein
UniProt: P15498
